Regulon: HrcA regulon
Species: Rhodoferax ferrireducens DSM 15236
Database: RegPrecise 3
Biological process: Heat shock response
Effector: Heat shock
Regulator family: HrcA
Regulator locus tag: Rfer_1650
Regulog: HrcA - Comamonadaceae
Regulator type: Transcription factor
Regulation mode: repressor
Size: 3 genes in 2 operons
Method: comparative genomics reconstruction; positions are relative to the first gene's start codon

Regulated operons:
Operon groS-groL
  Site: TTAGCACTCGTAAGAGTTGAGTGCTAA at -130 (score 7.2)
  groS (Rfer_1132): Heat shock protein 60 family co-chaperone GroES
  groL (Rfer_1131): Heat shock protein 60 family chaperone GroEL
Operon rpoH
  Site: TTAGCACTCTCTCTCATAGAGTGCTAA at -58 (score 7.1)
  rpoH (Rfer_1692): Heat shock response RNA polymerase sigma factor RpoH (Sigma 32)
